UBR2 (putative ubiquitin-protein ligase UBR2)
Saccharomyces cerevisiae, UbiBrowser, known E3 ligase substrates

E3 family: Other

Substrates (1):
- RPN4 (stress-regulated transcription factor RPN4): PMID 22199232
